Organism: Pectobacterium atrosepticum (strain SCRI 1043 / ATCC BAA-672) (Erwinia carotovora subsp. atroseptica)

Sub-pathway: L-glutamate 5-semialdehyde from L-glutamate
Step 1 of 2: Glutamate 5-kinase, gene proB (ECA3463), UniProt Q6D1I3, EC 2.7.2.11
  L-glutamate + ATP = L-glutamyl 5-phosphate + ADP [RHEA:14877]
  Location: Cytoplasm
  Function: Catalyzes the transfer of a phosphate group to glutamate to form L-glutamate 5-phosphate.
  Evidence for the pathway: by sequence model
Step 2 of 2: Gamma-glutamyl phosphate reductase, gene proA (ECA3462), UniProt Q6D1I4, EC 1.2.1.41
  L-glutamate 5-semialdehyde + phosphate + NADP(+) = L-glutamyl 5-phosphate + NADPH + H(+) [RHEA:19541]
  Location: Cytoplasm
  Function: Catalyzes the NADPH-dependent reduction of L-glutamate 5-phosphate into L-glutamate 5-semialdehyde and phosphate. The product spontaneously undergoes cyclization to form 1-pyrroline-5-carboxylate.
  Evidence for the pathway: by sequence model

Pathway: L-proline biosynthesis (amino-acid biosynthesis) in Pectobacterium atrosepticum (strain SCRI 1043 / ATCC BAA-672) (Erwinia carotovora subsp. atroseptica).
